Organism: Homo sapiens
Source: Ramilowski location, location

Members (287):
ACTR1A, ACTR1B, AJUBA, AKAP11, AKAP9, ALMS1, ARFGEF2, ARL2, ARL2BP, ARL3, ATF4, AUNIP, AURKA, BBS4, BBS9, BCL2L1, BICDL1, BIRC6, BLOC1S2, BOD1, BRSK1, BRSK2, BUB1B, C10orf90, CAMK2B, CC2D1A, CCDC28B, CCDC85B, CCDC92, CCNB1, CCNF, CCP110, CCSAP, CCT4, CCT5, CCT8, CDC14A, CDC16, CDC20, CDC25B, CDC42, CDK1, CDK2, CDK5RAP2, CEP104, CEP112, CEP120, CEP128, CEP131, CEP135
CEP152, CEP162, CEP164, CEP170, CEP19, CEP192, CEP20, CEP250, CEP290, CEP295, CEP350, CEP41, CEP43, CEP44, CEP55, CEP57, CEP57L1, CEP63, CEP68, CEP70, CEP72, CEP76, CEP78, CEP83, CEP85, CEP85L, CEP89, CEP95, CEP97, CETN1, CETN2, CETN3, CHD3, CHD4, CHEK1, CIR1, CKAP5, CLASP1, CLASP2, CLIC4, CLIC5, CNTLN, CNTRL, CNTROB, CPAP, CRMP1, CROCC, CSNK1A1, CSNK1D, CSPP1
CTDP1, CTNNB1, DAPK3, DCAF12, DCLRE1B, DCTN2, DCTN3, DCTN4, DISC1, DTL, ECPAS, ERCC6L2, EVI5, FAM110A, FAM110B, FAM110C, FBF1, FBXL7, FEZ1, FLII, FRY, FSD1, FTCD, GNAI1, GNAI2, GNAI3, HAUS1, HAUS2, HAUS3, HAUS4, HAUS5, HAUS6, HAUS7, HAUS8, HEPACAM2, HERC2, HOOK2, IFT20, IFT88, IQCB1, JTB, KATNA1, KATNB1, KIAA0586, KIF13A, KIF18A, KIF24, KIF2A, KIF2B, KIFC1
KIFC3, KIZ, KLHL22, LATS1, LATS2, LCA5, LRRCC1, LZTS2, MAD1L1, MAK, MAP10, MAP2K1, MAP3K11, MAPK1, MAPRE1, MASTL, MCPH1, MKKS, MKS1, MPHOSPH9, MPLKIP, MTUS1, MVB12A, MZT1, MZT2A, MZT2B, NDE1, NDEL1, NDRG1, NEDD1, NEIL1, NEK1, NEK2, NEK6, NEK7, NEURL4, NIN, NINL, NPHP4, NPM1, NUBP2, NUDCD2, ODF2, OFD1, PAFAH1B1, PARP3, PCM1, PCNT, PDCD6IP, PDE4D
PDE4DIP, PHF1, PKHD1, PLA2G3, PLEKHA7, PLK1, PLK2, PLK3, PLK4, POC1A, POC1B, POC5, PPP1R42, PPP4C, PPP4R2, PPP4R3A, PPP4R3B, PSKH1, PTK2, PTPN20, RAB11FIP3, RAB6C, RABGAP1, RASSF1, RASSF10, RASSF7, RBBP6, RELB, RGCC, RGS14, RITA1, RNF19A, ROCK1, ROCK2, RPGR, RPGRIP1L, RPS7, RTRAF, RUVBL1, SAC3D1, SASS6, SCLT1, SCYL1, SDCCAG8, SEPTIN1, SFI1, SGO1, SLMAP, SNCG, SNX10
SPAST, SPATC1, SPDL1, SPICE1, SSNA1, STARD9, TACC1, TACC2, TBCCD1, TCP1, TOPBP1, TPGS1, TRIOBP, TRIP4, TSKS, TSSK2, TTBK2, TTC19, TTC28, TTC8, TUBD1, TUBE1, TUBG1, TUBG2, TUBGCP2, TUBGCP3, TUBGCP4, TUBGCP5, TUBGCP6, UBXN6, UNC119, USP20, USP33, UXT, WDR35, YES1, ZFYVE26

Category: microtubule organizing center